Relations of Homo sapiens LY86 in Comparative Toxicogenomics Database, through Pathway Commons
This database curates links between chemicals and genes. Its gene-to-gene pairs are inferred by rule, often only because both genes are linked to the same chemical, so the cited papers may not show a direct effect.

LY86 has its expression controlled by PPARA [PMID 19710929].
LY86 is affected by Arsenic [PMID 25304211]; aflatoxin B1 [PMID 27153756]; all-trans-retinoic acid [PMID 33167477]; benzo[a]pyrene [PMID 27901495, 30157460]; benzo[e]pyrene [PMID 30157460]; cadmium atom [PMID 35301059]; disodium selenite [PMID 18175754]; ethyl methanesulfonate [PMID 23649840]; fonofos [PMID 22847954]; formaldehyde [PMID 23649840]; hydralazine [PMID 17183730]; methapyrilene [PMID 30157460]; methyl methanesulfonate [PMID 23649840]; nickel atom [PMID 24768652, 25583101]; parathion [PMID 22847954]; pirinixic acid [PMID 19710929]; terbufos [PMID 22847954]; valproic acid [PMID 17183730].